EC 4.2.1.166: phosphinomethylmalate isomerase

Reaction catalysed:
- phosphinomethylmalate = phosphinomethylisomalate
Comments:
- The enzyme, characterized from the bacterium Streptomyces viridochromogenes, is involved in bialaphos biosynthesis.
- The enzyme from the bacterium Kitasatospora phosalacinea participates in the biosynthesis of the related compound phosalacine.
- Both compounds contain the nonproteinogenic amino acid L-phosphinothricin that acts as a potent inhibitor of EC 6.3.1.2.
- The similar enzyme EC 4.2.1.3 cannot catalyze this reaction.
Class: Lyases (EC 4.-.-.-) > Carbon-oxygen lyases (EC 4.2.-.-) > Hydro-lyases (EC 4.2.1.-)
Rhea reactions: phosphinomethylmalate = phosphinomethylisomalate (RHEA:49504)
Cofactors recorded on its proteins: [4Fe-4S] cluster (1)
Pathways recorded on its proteins:
- Secondary metabolite biosynthesis; bialaphos biosynthesis (1)

Swiss-Prot proteins (1 in 1 organisms):
- Streptomyces viridochromogenes (strain DSM 40736 / JCM 4977 / BCRC 1201 / Tue 494): pmi (D9XF46)
